Regulon: PrpR regulon
Organism: Hahella chejuensis KCTC 2396
Source: RegPrecise 3
Regulator type: Transcription factor
Regulation mode: repressor
Size: 4 genes in 1 operons
Method: comparative genomics reconstruction; positions are relative to the first gene's start codon
Biological process: Methylcitrate utilization
Effector: 2-methylcitrate
Regulator family: GntR/Others
Regulator locus tag: HCH_02709
Regulog: PrpR - Oceanospirillales/Alteromonadales

Regulated operons:
Operon prpR-prpB-prpC-prpD
  Sites: ATTGTTTACAAT at -74 (score 4.8); ATTGTAAACAAT at -12 (score 4.7)
  prpR (HCH_02709): Propionate catabolism transcriptional regulator, GntR family
  prpB (HCH_02710): Methylisocitrate lyase (EC 4.1.3.30)
  prpC (HCH_02711): 2-methylcitrate synthase (EC 2.3.3.5)
  prpD (HCH_02712): 2-methylcitrate dehydratase (EC 4.2.1.79)
